Organism: Caenorhabditis elegans
Source: Armingol 2022

Ligand -> receptor pairs (+ joins subunits):
1. let-756 -> sdn-1 (secreted; FGF to Syndecan 1 (forms complexes with FGFR); putative based on literature)
2. let-756 -> ver-3 (secreted; FGF to Tyrosine-protein kinase (GF-Receptor); putative based on literature)
3. let-756 -> ver-1 (secreted; FGF to fms-related tyrosine kinase 1; putative based on literature)
4. egl-17 -> igcm-4 (secreted; FGF8 to FGFR; putative based on data)
5. egl-17 -> egl-15 (secreted; FGF8 to FGF-R; literature supported)
6. let-756 -> egl-15 (secreted; FGF9 to FGF-R; literature supported)
7. lin-3 -> let-23 (membrane-bound; EGF to EGF-R; literature supported)
8. unc-52 -> let-23 (ecm-component; Perlecan (secreted heparan sulfate proteoglycan) to EGF-R; putative based on data)

Ligand-side genes: egl-17; let-756 (Protein let-756); lin-3 (Protein lin-3); unc-52 (Basement membrane proteoglycan)
Receptor genes: egl-15 (Myoblast growth factor receptor egl-15); igcm-4; let-23 (Receptor tyrosine-protein kinase let-23); sdn-1 (Probable syndecan); ver-1 (Protein ver-1); ver-3 (Tyrosine-protein kinase receptor ver-3)

Signalling family: Canonical RTK-Ras-ERK signaling